Disease: Myocardial infarction
KEGG disease H01730
Category: Cardiovascular disease

Myocardial infarction (MI) or acute myocardial infarction (AMI) is a term for an event of heart attack. It is due to formation of plaques in the interior walls of the arteries resulting in reduced blood flow to the heart and injuring heart muscles because of lack of oxygen supply. The symptoms of MI include chest pain, which travels from left arm to neck, shortness of breath, nausea, epigastric discomfort, syncope, diaphoresis, and other factors. The diagnosis of MI is dependent on the sensitivity and specificity of the clinical criteria, electrocardiographic (ECG) findings, imaging studies and biomarkers used to detect death of cardiomyocytes. The treatment of MI includes, aspirin tablets, and to dissolve arterial blockage injection of thrombolytic or clot dissolving drugs such as tissue plasminogen activator, streptokinase or urokinase in blood within 3 h of the onset of a heart attack. Nitroglycerin and antihypertensive drugs such as beta-blockers and ACE inhibitors may also be used to lower blood pressure and to improve the oxygen demand of heart.

Genes
- ESR1 (estrogen receptor 1)
- F13A1 (coagulation factor XIII A chain)
- F7 (coagulation factor VII)
- GCLC (glutamate-cysteine ligase catalytic subunit)
- GCLM (glutamate-cysteine ligase modifier subunit)
- ITGB3 (integrin subunit beta 3)
- LRP8 (LDL receptor related protein 8)
- LTA (lymphotoxin alpha)
- OLR1 (oxidized low density lipoprotein receptor 1)
- PSMA6 (proteasome 20S subunit alpha 6)
- TNFSF4 (TNF superfamily member 4)
- LGALS2 (galectin 2)

Networks
- Coagulation cascade (nt06514)

Drugs
- Aspirin
- Clopidogrel bisulfate
- Prasugrel hydrochloride
- Ticagrelor
- Cangrelor tetrasodium
- Vorapaxar sulfate
- Reteplase
- Norepinephrine bitartrate
- Dopamine hydrochloride
- Nitroglycerin
- Niacin
- Propranolol hydrochloride
- Metoprolol tartrate
- Atenolol
- Lovastatin
- Atorvastatin calcium
- Alirocumab

Classification
- Human diseases in ICD-11 classification > 11 Diseases of the circulatory system > Ischaemic heart diseases > Acute ischaemic heart disease > BA41  Acute myocardial infarction
- Pathway-based classification of diseases > Immune system > nt06514  Coagulation cascade

Cross-references
- ICD-11: BA41
- MeSH: D009203
- OMIM: 608446

References
- Lu L et al. Myocardial Infarction: Symptoms and Treatments. Cell Biochem Biophys 72:865-7 (2015) PMID:25638347 [definition, env_factor, drug]
- Thygesen K et al. Third universal definition of myocardial infarction. Nat Rev Cardiol 9:620-33 (2012) PMID:22922597 [description, marker]
- Frangogiannis NG. Pathophysiology of Myocardial Infarction. Compr Physiol 5:1841-75 (2015) PMID:26426469 [description, drug]
- Puzianowska-Kuznicka M. ESR1 in myocardial infarction. Clin Chim Acta 413:81-7 (2012) PMID:22061094 [ESR1]
- Ambroziak M et al. Increased coagulation factor XIII activity but not genetic variants of coagulation factors is associated with myocardial infarction in young patients. J Thromb Thrombolysis 48:519-527 (2019) PMID:30972713 [F13A1]
- Girelli D et al. Polymorphisms in the factor VII gene and the risk of myocardial infarction in patients with coronary artery disease. N Engl J Med 343:774-80 (2000) PMID:10984565 [F7]
- Koide S et al. Association of polymorphism in glutamate-cysteine ligase catalytic subunit gene with coronary vasomotor dysfunction and myocardial infarction. J Am Coll Cardiol 41:539-45 (2003) PMID:12598062 [GCLC]
- Nakamura S et al. Polymorphism in the 5'-flanking region of human glutamate-cysteine ligase modifier subunit gene is associated with myocardial infarction. Circulation 105:2968-73 (2002) PMID:12081989 [GCLM]
- Sheikhvatan M et al. Integrin Beta-3 Gene Polymorphism and Risk for Myocardial Infarction in Premature Coronary Disease. Iran J Biotechnol 17:e1921 (2019) PMID:31457051 [ITGB3]
- Ghorbani MJ et al. A substitution mutation in LRP8 gene is significantly associated with susceptibility to familial myocardial infarction. ARYA Atheroscler 16:301-305 (2020) PMID:34122585 [LRP8]
- Ozaki K et al. Functional SNPs in the lymphotoxin-alpha gene that are associated with susceptibility to myocardial infarction. Nat Genet 32:650-4 (2002) PMID:12426569 [LTA]
- Tatsuguchi M et al. Oxidized LDL receptor gene (OLR1) is associated with the risk of myocardial infarction. Biochem Biophys Res Commun 303:247-50 (2003) PMID:12646194 [OLR1]
- Ozaki K et al. A functional SNP in PSMA6 confers risk of myocardial infarction in the Japanese population. Nat Genet 38:921-5 (2006) PMID:16845397 [PSMA6]
- Wang X et al. Positional identification of TNFSF4, encoding OX40 ligand, as a gene that influences atherosclerosis susceptibility. Nat Genet 37:365-72 (2005) PMID:15750594 [TNFSF4]
- Ozaki K et al. Functional variation in LGALS2 confers risk of myocardial infarction and regulates lymphotoxin-alpha secretion in vitro. Nature 429:72-5 (2004) PMID:15129282 [LGALS2]
